Gstp2
Organism: Mus musculus
Protein name: Glutathione S-transferase P 2

Receptors in cell-cell communication lists:
Traf2 (TNF receptor-associated factor 2): listed by LIANA mouse consensus, NicheNet v1, OmniPath ligrecextra; stimulation; PMID 16636664, 25241761, 17145710, 24457959
Egfr (Epidermal growth factor receptor): listed by LIANA mouse consensus, NicheNet v1; predicted
Atrn (Attractin): listed by NicheNet v1; predicted
Cd44 (CD44 antigen): listed by NicheNet v1; predicted
Fas (Tumor necrosis factor receptor superfamily member 6): listed by NicheNet v1; predicted
Hmmr (Hyaluronan mediated motility receptor): listed by NicheNet v1; predicted
Il7r (Interleukin-7 receptor subunit alpha): listed by NicheNet v1; predicted
Itga4 (Integrin alpha-4): listed by NicheNet v1; predicted
Lrp5 (Low-density lipoprotein receptor-related protein 5): listed by NicheNet v1; predicted
Mylk (Myosin light chain kinase, smooth muscle): listed by NicheNet v1; predicted
Ntrk1 (High affinity nerve growth factor receptor): listed by NicheNet v1; predicted
Vcam1 (Vascular cell adhesion protein 1): listed by NicheNet v1; predicted